EC 3.4.22.64: caspase-11

Reaction catalysed:
- Strict requirement for Asp at the P1 position and has a preferred cleavage sequence of (Ile/Leu/Val/Phe)-Gly-His-Asp-|-
Other names: CASP-11
Comments:
- Part of the family of inflammatory-caspases, which also includes caspase-1 (EC 3.4.22.36), caspase-4 (EC 3.4.22.57) and caspase-5 (EC 3.4.22.58) in humans and caspase-12, caspase-13 and caspase-14 in mice.
- Contains a caspase-recruitment domain (CARD) in its N-terminal prodomain, which plays a role in procaspase activation.
- Like caspase-5, but unlike caspase-4, this enzyme can be induced by lipopolysaccharide.
- Not only activates caspase-1, which is required for the maturation of proinflammatory cytokines such as interleukin-1beta (IL-1beta) and IL-18, but it also activates caspase-3 (EC 3.4.22.56), which leads to cellular apoptosis under pathological conditions.
- Belongs to peptidase family C14.
Class: Hydrolases (EC 3.-.-.-) > Acting on peptide bonds (peptidases) (EC 3.4.-.-) > Cysteine endopeptidases (EC 3.4.22.-)

Swiss-Prot proteins (1 in 1 organisms):
- Mus musculus (Mouse): Casp4 (P70343)
